Enzyme: camphor 5-monooxygenase
EC 1.14.15.1
Class: Oxidoreductases > Acting on paired donors, with incorporation or reduction of molecular oxygen > With reduced iron-sulfur protein as one donor, and incorporation of one atom of oxygen into the other donor
Systematic name: (+)-camphor,reduced putidaredoxin:oxygen oxidoreductase (5-hydroxylating)
Also called: camphor 5-exo-methylene hydroxylase; 2-bornanone 5-exo-hydroxylase; bornanone 5-exo-hydroxylase; camphor 5-exo-hydroxylase; camphor 5-exohydroxylase; camphor hydroxylase; d-camphor monooxygenase; methylene hydroxylase; methylene monooxygenase; D-camphor-exo-hydroxylase; camphor methylene hydroxylase

[Reaction]
* (+)-camphor + reduced putidaredoxin + O2 = (+)-exo-5-hydroxycamphor + oxidized putidaredoxin + H2O

[Reactions in KEGG]
* (-)-Camphor + Reduced putidaredoxin + Oxygen <=> (-)-3-exo-Hydroxycamphor + Oxidized putidaredoxin + H2O (R13092)
* Reduced putidaredoxin + (+)-Camphor + Oxygen <=> (+)-exo-5-Hydroxycamphor + Oxidized putidaredoxin + H2O (R03818)

[Substrates]
* (+)-camphor; reduced putidaredoxin; O2

[Products]
* (+)-exo-5-hydroxycamphor; oxidized putidaredoxin; H2O

[Pathways]
* Pinene, camphor and geraniol degradation (map00907)
* Microbial metabolism in diverse environments (map01120)

[Comment]
* A heme-thiolate protein (P-450). Also acts on (-)-camphor and 1,2-campholide, forming 5-exo-hydroxy-1,2-campholide.

[Orthologs]
* camphor 5-monooxygenase (camC, CYP101A1, K21569)

[History]
* EC 1.14.15.1 created 1972, modified 1986

[References]
* Hedegaard J and Gunsalus IC. Mixed function oxidation. IV. An induced methylene hydroxylase in camphor oxidation. J Biol Chem 240:4038-43 (1965) PMID:4378858
* Tyson CA et al. The role of putidaredoxin and P450 cam  in methylene hydroxylation. J Biol Chem 247:5777-84 (1972) PMID:4341491
